A KEGG ortholog group

[Functional classification]
KEGG Orthology (KO) > Brite Hierarchies > Protein families: metabolism > Cytochrome P450
Cytochrome P450 > Cytochrome P450, animal type > CYP9 family

The ortholog described above: cytochrome P450 family 9
KEGG ortholog K15003
Symbol: CYP9
EC: 1.14.-.-

[Genes in model organisms]
Drosophila melanogaster (fruit fly): Cyp9f2, Cyp9h1, Cyp9f3, Cyp9c1, Cyp9b1, Cyp9b2

[References]
Dunkov BC et al. Cytochrome P450 gene clusters in Drosophila melanogaster. Mol Gen Genet 251:290-7 (1996) PMID:8676871 [CYP9B1 CYP9B2 CYP9C1]
Ranson H et al. Molecular analysis of multiple cytochrome P450 genes from the malaria vector, Anopheles gambiae. Insect Mol Biol 11:409-18 (2002) PMID:12230540 [CYP9K1 CYP9L1]
